Gsdmd (MGI:MGI:1916396)
GO-CAM causal activity model. Organism: Mus musculus.

Annotated activities:
- Gsdmd acts causally upstream of or within cellular response to stimulus [direct assay: PMID 10322635]